Response of heterogeneous ribonuclear proteins (hnRNP) to ionizing radiation and their involvement in DNA damage repair
Response of heterogeneous ribonuclear proteins (hnRNP) to ionizing radiation and their involvement in DNA damage repair. Benjamin Haley, et al. Int J Radiat Biol. ;85(8):643-655. PMC2785495, F1

NHEJ repairs DSB through an error prone mechanism available at any point during the cell cycle. As opposed to HR, NHEJ is less likely to lead to gross chromosomal rearrangements. a.) UV and IR are known to induce hnRNP A2/B1 protein which has been proposed to inhibit DNA-PK (). b.) hnRNP C is phosphorylated by a complex of DNA-PK and Ku proteins when it is bound to RNA transcript; the effect on NHEJ is unknown (, ). c.) The canonical NHEJ pathway is shown repairing a DSB beginning with DNA-PK and Ku protein binding, followed by Rad50 homologue (Rad50), Nirbrin (Nbs1), and meiotic recombination 11 homologue (Mre11) recruitment, displaced by X-ray repair in Chinese hamster cells 4 protein (XRCC4) which recruits DNA-Ligase IV culminating in the rejoining of the broken DNA strands ()(, , ).

Possible Homo sapiens genes, matched automatically to the figure's text: RAD50, C1QB, XRCC4, NLRP2, GPR162, XRCC5, MRE11, C1QC, C1R, XRCC6, C1S, C1QA, PRKDC
